Organisms with evidence: Pseudomonas sp. ML2
Source: MetaCyc
The source copy stores no step order; order and directions below are inferred from shared metabolites.

Reactions in order:
1. H+ + oxygen + NADH + benzene => NAD+ + (1R,2S)-cyclohexa-3,5-diene-1,2-diol (EC 1.14.12.3)
   enzyme: benzene 1,2-dioxygenase [Pseudomonas sp. ML2], encoded by bedC2 (Q07945) + bedC1 (Q07944) + bedA (Q07946) + bedB (Q07947); cofactors: a [2Fe-2S] iron-sulfur cluster; activated by FAD (allosteric)
2. (1R,2S)-cyclohexa-3,5-diene-1,2-diol + NAD+ => catechol + NADH + H+ (EC 1.3.1.19)
   enzyme: cis-benzene glycol dehydrogenase, gene not recorded (protein cis-benzene glycol dehydrogenase subunit); activated by Fe2+ (allosteric), glutathione (allosteric)
   enzyme: cis-benzene glycol dehydrogenase, gene not recorded (protein cis-benzene glycol dehydrogenase subunit)
   enzyme: cis-benzene glycol dehydrogenase [Pseudomonas sp. ML2], encoded by bedD

Genes (5): bedC2, bedC1, bedA, bedB, bedD

This is the pathway benzene degradation I (aerobic)

Identifier: PWY-5450
Pathway class: Benzene Degradation
Expected taxonomic range: Bacteria
